MNXR192837: beta-glucosidase

Reaction: cellobiosan (MNXM1132171) + H2O (WATER) = D-glucose (MNXM1364061) + levoglucosan (MNXM60012)
Mass and charge balanced.
EC numbers: 3.2.1.21 (beta-glucosidase)

The same reaction in each source database:
- MetaCyc RXN-21055: cellobiosan + H2O => levoglucosan + D-glucopyranose
